# References for The α-Helical D-amino Acid Pore-forming (D-PORE) Family (TC 1.D.195)

Krishnan R, S., K. Jana, A.H. Shaji, K.S. Nair, A.D. Das, D. Vikraman, H. Bajaj, U. Kleinekathöfer, and K.R. Mahendran. (2022). Assembly of transmembrane pores from mirror-image peptides. Nat Commun 13: 5377.